Nicotinamide D-ribonucleotide + Pyrophosphate = Nicotinamide + D-5-Phospho-ribosyl 1-diphosphate ( Nicotinate and Nicotinamide metabolism )

Organism: Homo sapiens
Source: INOH (Pathway Commons 12) MI0029869

Steps:

Step 1: Transference
Equation: Nicotinamide D-ribonucleotide + D-5-Phospho-ribosyl 1-diphosphate <=> Pyrophosphate + Nicotinamide
Compartment: cell
Catalyst: PBEF1 (NAMPT)
Where:
  Nicotinamide D-ribonucleotide = NMN zwitterion
  D-5-Phospho-ribosyl 1-diphosphate = 5-O-phosphono-alpha-D-ribofuranosyl diphosphate
Follows, from another pathway: Nicotinamide D-ribonucleotide + ATP = NAD+ + Pyrophosphate ( Nicotinate and Nicotinamide metabolism )

Participating genes (1): NAMPT